EC 2.4.1.338: validoxylamine A glucosyltransferase (BRENDA)
Reaction: UDP-alpha-D-glucose + validoxylamine A = UDP + validamycin A
Class: Transferases > Glycosyltransferases > Hexosyltransferases
Synonyms: valG, vldE
MetaCyc pathways: validamycin biosynthesis

Protein in Streptomyces hygroscopicus: Streptomyces hygroscopicus subsp. jinggangensis [Xu 2009]; variant Streptomyces hygroscopicus jinggangensis [Fan 2013]; studied in [Bai 2006]; vldE (Q15JG1) (variant limoneus) [Singh 2007]
Natural substrates and products in Streptomyces hygroscopicus: UDP-alpha-D-glucose + 1,1'-bis-valienamine -> UDP + validienamycin [Xu 2009]; UDP-alpha-D-glucose + validoxylamine A -> UDP + validamycin A [Fan 2013, Singh 2007]; UDP-alpha-D-glucose + validoxylamine A -> UDP + validamycin A (the role of valG in the glycosylation of validoxylamine to validamycin A is demonstrated in vitro by enzymatic assay) [Bai 2006]
Substrates and products in Streptomyces hygroscopicus: ADP-alpha-D-glucose + validoxylamine A -> ADP + validamycin A (UDP-glucose is the most efficient glycosyl donor. Whereas GDP-glucose is less efficient, ADP-glucose iss much less efficient and TDP-glucose is the least efficient donor) [Bai 2006]; GDP-alpha-D-glucose + validoxylamine A -> GDP + validamycin A (UDP-glucose is the most efficient glycosyl donor. Whereas GDP-glucose is less efficient, ADP-glucose iss much less efficient and TDP-glucose is the least efficient donor) [Bai 2006]; TDP-alpha-D-glucose + validoxylamine A -> TDP + validamycin A (UDP-glucose is the most efficient glycosyl donor. Whereas GDP-glucose is less efficient, ADP-glucose iss much less efficient and TDP-glucose is the least efficient donor) [Bai 2006]; UDP-alpha-D-glucose + validoxylamine A -> UDP + validamycin A (UDP-glucose is the most efficient glycosyl donor. Whereas GDP-glucose is less efficient, ADP-glucose iss much less efficient and TDP-glucose is the least efficient donor) [Bai 2006]
Metals and ions in Streptomyces hygroscopicus: Mg2+ (required) [Xu 2009]; Ca2+ (promotes enzyme activity) [Fan 2013]; Fe2+ (promotes enzyme activity) [Fan 2013]; Mg2+ (promotes enzyme activity) [Fan 2013]; Mn2+ (promotes enzyme activity) [Fan 2013]; Zn2+ (promotes enzyme activity) [Fan 2013]
Inhibitors (-) in Streptomyces hygroscopicus: Co2+ [Fan 2013]; Cu2+ [Fan 2013]; Li+ [Fan 2013]
Function in Streptomyces hygroscopicus: malfunction (in vivo inactivation of the putative glycosyltransferase gene (valG) abolished the final attachment of glucose for validamycin A production and results in accumulation of the VAL-A precursor, validoxylamine) [Bai 2006]; metabolism (the enzyme is involved in biosynthesis of validamycin A, a weakly basic C7N-aminocyclitol-containing antibiotic) [Bai 2006]
Subunits in Streptomyces hygroscopicus: x * 47000, SDS-PAGE [Fan 2013]; x * 49000, polyhistidine-tagged protein, SDS-PAGE [Bai 2006]; x * 56000, calculated from amino acid sequence [Singh 2007]
Molecular weight in Streptomyces hygroscopicus: 47000 Da (x * 47000, SDS-PAGE) [Fan 2013]; 49000 Da [Bai 2006]; 56000 Da (x * 56000, calculated from amino acid sequence) [Singh 2007]
pH optimum in Streptomyces hygroscopicus: 7.6 (assay at) [Bai 2006]
Temperature optimum in Streptomyces hygroscopicus: 30 °C (assay at) [Bai 2006]
Cloning in Streptomyces hygroscopicus: expressed in Escherichia coli BL21(DE3) cells [Fan 2013, Singh 2007]; expression in Escherichia coli and Streptomyces lividans [Bai 2006]
Purification in Streptomyces hygroscopicus: His6-Tagged ValG [Bai 2006]; nickel affinity column chromatography, and Superdex 200 gel filtration [Singh 2007]
Names used in Streptomyces hygroscopicus: valG [Xu 2009, Fan 2013, Bai 2006]; vldE [Singh 2007]

Protein in Streptomyces hygroscopicus 5008: Streptomyces hygroscopicus subsp. jinggangensis [Xu 2009]; variant Streptomyces hygroscopicus jinggangensis [Fan 2013]; studied in [Bai 2006]
Natural substrates and products in Streptomyces hygroscopicus 5008: UDP-alpha-D-glucose + 1,1'-bis-valienamine -> UDP + validienamycin [Xu 2009]; UDP-alpha-D-glucose + validoxylamine A -> UDP + validamycin A [Fan 2013]; UDP-alpha-D-glucose + validoxylamine A -> UDP + validamycin A (the role of valG in the glycosylation of validoxylamine to validamycin A is demonstrated in vitro by enzymatic assay) [Bai 2006]
Substrates and products in Streptomyces hygroscopicus 5008: ADP-alpha-D-glucose + validoxylamine A -> ADP + validamycin A (UDP-glucose is the most efficient glycosyl donor. Whereas GDP-glucose is less efficient, ADP-glucose iss much less efficient and TDP-glucose is the least efficient donor) [Bai 2006]; GDP-alpha-D-glucose + validoxylamine A -> GDP + validamycin A (UDP-glucose is the most efficient glycosyl donor. Whereas GDP-glucose is less efficient, ADP-glucose iss much less efficient and TDP-glucose is the least efficient donor) [Bai 2006]; TDP-alpha-D-glucose + validoxylamine A -> TDP + validamycin A (UDP-glucose is the most efficient glycosyl donor. Whereas GDP-glucose is less efficient, ADP-glucose iss much less efficient and TDP-glucose is the least efficient donor) [Bai 2006]; UDP-alpha-D-glucose + validoxylamine A -> UDP + validamycin A (UDP-glucose is the most efficient glycosyl donor. Whereas GDP-glucose is less efficient, ADP-glucose iss much less efficient and TDP-glucose is the least efficient donor) [Bai 2006]

Protein in Streptomyces hygroscopicus subsp. limoneus: studied in [Xu 2008]
Natural substrates and products in Streptomyces hygroscopicus subsp. limoneus: UDP-alpha-D-glucose + validoxylamine A -> UDP + validamycin A (the enzyme catalyses the ultimate step in the biosynthesis of the antifungal agent validamycin A) [Xu 2008]
Substrates and products in Streptomyces hygroscopicus subsp. limoneus: UDP-alpha-D-glucose + validoxylamine A -> UDP + validamycin A (validoxylamine A i.e. (1S,2S,3R,6S)-4-(hydroxymethyl)-6-[[(1S,2S,3S,4R,5R)-2,3,4-trihydroxy-5-(hydroxymethyl)cyclohexyl]amino]cyclohex-4-ene-1,2,3-triol) [Xu 2008]
Function in Streptomyces hygroscopicus subsp. limoneus: metabolism (the enzyme catalyses the ultimate step in the biosynthesis of the antifungal agent validamycin A) [Xu 2008]
Names used in Streptomyces hygroscopicus subsp. limoneus: valG [Xu 2008]

References:
[Xu 2008] Xu, H.; Minagawa, K.; Bai, L.; Deng, Z.; Mahmud, T. Catalytic analysis of the validamycin glycosyltransferase (ValG) and enzymatic production of 4''-epi-validamycin A (2008), J. Nat. Prod., 71, 1233-1236.
[Xu 2009] Xu, H.; Yang, J.; Bai, L.; Deng, Z.; Mahmud, T. Genetically engineered production of 1,1-bis-valienamine and validienamycin in Streptomyces hygroscopicus and their conversion to valienamine (2009), Appl. Microbiol. Biotechnol., 81, 895-902.
[Fan 2013] Fan, Y.; Yu, Y.; Jia, X.; Chen, X.; Shen, Y. Cloning, expression and medium optimization of validamycin glycosyltransferase from Streptomyces hygroscopicus var. jinggangensis for the biotransformation of validoxylamine A to produce validamycin A using free resting cells (2013), Biores. Technol., 131, 13-20.
[Bai 2006] Bai, L.; Li, L.; Xu, H.; Minagawa, K.; Yu, Y.; Zhang, Y.; Zhou, X.; Floss, H.G.; Mahmud, T.; Deng, Z. Functional analysis of the validamycin biosynthetic gene cluster and engineered production of validoxylamine A (2006), Chem. Biol., 13, 387-397.
[Singh 2007] Singh, D.; Kwon, H.J.; Rajkarnikar, A.; Suh, J.W. Glucoamylase gene, vldI, is linked to validamycin biosynthesis in Streptomyces hygroscopicus var. limoneus, and vldADEFG confers validamycin production in Streptomyces lividans, revealing the role of VldE in glucose attachment (2007), Gene, 395, 151-159.